Equation: dihydrobunolol + NADP(+) = bunolol + NADPH + H(+)
Left side:
- dihydrobunolol [(±)-5-[3-(tert-butylammonio)-2-hydroxypropoxy]-1,2,3,4-tetrahydro-1-naphthol(1+)]: CHEBI:58611; formula C17H28NO3, charge 1; SMILES CC(C)(C)[NH2+]CC(O)COc1cccc2c1CCCC2O
- NADP(+) [NADP(3−)]: CHEBI:58349; formula C21H25N7O17P3, charge -3; SMILES NC(=O)c1ccc[n+]([C@@H]2O[C@H](COP(=O)([O-])OP(=O)([O-])OC[C@H]3O[C@@H](n4cnc5c(N)ncnc54)[C@H](OP(=O)([O-])[O-])[C@@H]3O)[C@@H](O)[C@H]2O)c1
Right side:
- bunolol [(±)-5-[3-(tert-butylammonio)-2-hydroxypropoxy]-3,4-dihydronaphthalen-1(2H)-one(1+)]: CHEBI:58612; formula C17H26NO3, charge 1; SMILES CC(C)(C)[NH2+]CC(O)COc1cccc2c1CCCC2=O
- NADPH [NADPH(4−)]: CHEBI:57783; formula C21H26N7O17P3, charge -4; SMILES NC(=O)C1=CN([C@@H]2O[C@H](COP(=O)([O-])OP(=O)([O-])OC[C@H]3O[C@@H](n4cnc5c(N)ncnc54)[C@H](OP(=O)([O-])[O-])[C@@H]3O)[C@@H](O)[C@H]2O)C=CC1
- H(+) [hydron]: CHEBI:15378; formula H, charge 1; SMILES [H+]
Reaction SMILES (left to right): CC(C)(C)[NH2+]CC(O)COC1=CC=CC2=C1CCCC2O.NC(=O)C1=CC=C[N+]([C@@H]2O[C@H](COP(=O)([O-])OP(=O)([O-])OC[C@H]3O[C@@H](N4C=NC5=C4N=CN=C5N)[C@H](OP(=O)([O-])[O-])[C@@H]3O)[C@@H](O)[C@H]2O)=C1>>CC(C)(C)[NH2+]CC(O)COC1=CC=CC2=C1CCCC2=O.NC(=O)C1=CN([C@@H]2O[C@H](COP(=O)([O-])OP(=O)([O-])OC[C@H]3O[C@@H](N4C=NC5=C4N=CN=C5N)[C@H](OP(=O)([O-])[O-])[C@@H]3O)[C@@H](O)[C@H]2O)C=CC1.[H+]
Status: approved, chemically balanced.

Literature: PMID:4560367

Enzyme classification: EC 1.1.1.160, dihydrobunolol dehydrogenase
Gene Ontology function: GO:0047855 dihydrobunolol dehydrogenase activity
Cross-references: MetaCyc DIHYDROBUNOLOL-DEHYDROGENASE-RXN; KEGG R04623
Rhea entry RHEA:15925.
